MNXR194387: reaction in the MetaNetX namespace

Reaction: (2E)-dodecenoyl-CoA + H2O = H(+) + CoA + (2E)-dodecenoate
Mass and charge balanced.
Compounds:
- (2E)-dodecenoyl-CoA (MNXM1104661; chebi:57330), C33H52N7O17P3S, charge -4, SMILES CCCCCCCCC/C=C/C(=O)SCCNC(=O)CCNC(=O)[C@H](O)C(C)(C)COP(=O)([O-])OP(=O)([O-])OC[C@H]1O[C@@H](N2C=NC3=C2N=CN=C3N)[C@H](O)[C@@H]1OP(=O)([O-])[O-]
- H2O (WATER; mnx:WATER), H2O, charge 0, SMILES [H]O[H]
- H(+) (MNXM1; mnx:PROTON), H, charge 1, SMILES [H+]
- CoA (MNXM727276; chebi:57287), C21H32N7O16P3S, charge -4, SMILES CC(C)(COP(=O)([O-])OP(=O)([O-])OC[C@H]1O[C@@H](N2C=NC3=C2N=CN=C3N)[C@H](O)[C@@H]1OP(=O)([O-])[O-])[C@@H](O)C(=O)NCCC(=O)NCCS
- (2E)-dodecenoate (MNXM740959; chebi:84274), C12H21O2, charge -1, SMILES CCCCCCCCC/C=C/C(=O)[O-]

The same reaction in each source database:
- Rhea 65212: (2E)-dodecenoyl-CoA + H2O = (2E)-dodecenoate + CoA + H(+)
